MSB2 (SGD:S000003246)
GO-CAM causal activity model. Organism: Saccharomyces cerevisiae S288C.

Annotated activities:
- MSB2 acts in signal transduction involved in filamentous growth [mutant phenotype: PMID 18591427]
- MSB2 acts in response to osmotic stress [mutant phenotype: PMID 12052881]
- MSB2 acts in osmosensory signaling pathway via Sho1 osmosensor [genetic interaction: PMID 17627274]
- MSB2 acts in establishment of cell polarity [genetic interaction: PMID 2690082]
- MSB2 acts in hyperosmotic response [genetic interaction: PMID 17627274]
- MSB2 has osmosensor activity [mutant phenotype: PMID 12052881]
Other statements:
- MSB2 (located in extracellular region) [direct assay: PMID 18591427]
- MSB2 (located in plasma membrane) [mutant phenotype: PMID 12052881]
- MSB2 (located in site of polarized growth) [direct assay: PMID 15256499]